Reaction: 50 CMP (MNXM1103302) + Phosphatidylleucine SA2 (MNXM3696) = 50 L-leucine (MNXM1106761) + CDPdiacylglycerol (Saureus) (MNXM90614)
Not balanced or not checked.

The same reaction in each source database:
- BiGG: CMP C9H12N3O8P + H+ + 0.02 Phosphatidylleucine SA2 = L-Leucine + 0.02 CDPdiacylglycerol (Saureus)

Names: Phosphatidylleucine Synthase (SA) 2

Source identifiers: BiGG PLEUSA_SA2
MetaNetX MNXR143293
